Ribonuclease P protein component 1 = Ribonuclease P subunit p29 = POP4
Ribonuclease P protein component 2 = Ribonuclease P subunit p14 = POP5
Ribonuclease P protein component 3 = Ribonuclease P subunit p30 = RPP1
Ribonuclease P protein component 4 = Ribonuclease P subunit p21 = RPR2
Ribonucleases P/MRP protein subunit POP1 (EC 3.1.26.5)
Ribonucleases P/MRP protein subunit POP6 (EC 3.1.26.5)
Ribonucleases P/MRP protein subunit POP7 (EC 3.1.26.5) = Ribonuclease P protein subunit p20
Ribonucleases P/MRP protein subunit POP8 (EC 3.1.26.5) = Ribonuclease P protein subunit p14

These are the curators' notes on the SEED subsystem Ribonuclease P archaeal and eukaryal.